3-hydroxybenzoate--CoA ligase
Rhea reaction RHEA:25070

Enzyme classification: EC 6.2.1.37, 3-hydroxybenzoate--CoA ligase
Equation: 3-hydroxybenzoate + ATP + CoA = 3-hydroxybenzoyl-CoA + AMP + diphosphate
Left side:
- 3-hydroxybenzoate: CHEBI:16193; formula C7H5O3, charge -1; SMILES O=C([O-])c1cccc(O)c1
- ATP [ATP(4−)]: CHEBI:30616; formula C10H12N5O13P3, charge -4; SMILES Nc1ncnc2c1ncn2[C@@H]1O[C@H](COP(=O)([O-])OP(=O)([O-])OP(=O)([O-])[O-])[C@@H](O)[C@H]1O
- CoA [coenzyme A(4−)]: CHEBI:57287; formula C21H32N7O16P3S, charge -4; SMILES CC(C)(COP(=O)([O-])OP(=O)([O-])OC[C@H]1O[C@@H](n2cnc3c(N)ncnc32)[C@H](O)[C@@H]1OP(=O)([O-])[O-])[C@@H](O)C(=O)NCCC(=O)NCCS
Right side:
- 3-hydroxybenzoyl-CoA [3-hydroxybenzoyl-CoA(4−)]: CHEBI:57342; formula C28H36N7O18P3S, charge -4; SMILES CC(C)(COP(=O)([O-])OP(=O)([O-])OC[C@H]1O[C@@H](n2cnc3c(N)ncnc32)[C@H](O)[C@@H]1OP(=O)([O-])[O-])[C@@H](O)C(=O)NCCC(=O)NCCSC(=O)c1cccc(O)c1
- AMP [adenosine 5'-monophosphate(2−)]: CHEBI:456215; formula C10H12N5O7P, charge -2; SMILES Nc1ncnc2c1ncn2[C@@H]1O[C@H](COP(=O)([O-])[O-])[C@@H](O)[C@H]1O
- diphosphate [diphosphate(3−)]: CHEBI:33019; formula HO7P2, charge -3; SMILES O=P([O-])([O-])OP(=O)([O-])O
Reaction SMILES (left to right): O=C([O-])C1=CC(O)=CC=C1.NC1=NC=NC2=C1N=CN2[C@@H]1O[C@H](COP(=O)([O-])OP(=O)([O-])OP(=O)([O-])[O-])[C@@H](O)[C@H]1O.CC(C)(COP(=O)([O-])OP(=O)([O-])OC[C@H]1O[C@@H](N2C=NC3=C2N=CN=C3N)[C@H](O)[C@@H]1OP(=O)([O-])[O-])[C@@H](O)C(=O)NCCC(=O)NCCS>>CC(C)(COP(=O)([O-])OP(=O)([O-])OC[C@H]1O[C@@H](N2C=NC3=C2N=CN=C3N)[C@H](O)[C@@H]1OP(=O)([O-])[O-])[C@@H](O)C(=O)NCCC(=O)NCCSC(=O)C1=CC=CC(O)=C1.NC1=NC=NC2=C1N=CN2[C@@H]1O[C@H](COP(=O)([O-])[O-])[C@@H](O)[C@H]1O.O=P([O-])([O-])OP(=O)([O-])O
Status: approved, chemically balanced.
Cross-references: MetaCyc RXN-7488; KEGG R09589
Specific form of: a carboxylate + ATP + CoA = an acyl-CoA + AMP + diphosphate (RHEA:24336)

Enzymes curated in Swiss-Prot (2 proteins, 2 organisms):
- Aromatoleum sp. (strain CIB) (Azoarcus sp. (strain CIB)): hbdA, 3-hydroxybenzoate--CoA ligase (P0DXG4; experimental; PMID:39216330)
- Thauera aromatica: hcl, 3-hydroxybenzoate--CoA/4-hydroxybenzoate--CoA ligase (Q9AJS8; experimental; PMID:11208796)

Literature: PMID:11208796
